Pathway: 3-deoxy-D-manno-octulosonate biosynthesis
Organism: Actinobacillus pleuropneumoniae serotype 3 (strain JL03)

Class: Carbohydrate biosynthesis

Sub-pathway: 3-deoxy-D-manno-octulosonate from D-ribulose 5-phosphate
Step 2 of 3: 2-dehydro-3-deoxyphosphooctonate aldolase, gene kdsA (APJL_2091), UniProt B0BU69, EC 2.5.1.55
  D-arabinose 5-phosphate + phosphoenolpyruvate + H2O = 3-deoxy-alpha-D-manno-2-octulosonate-8-phosphate + phosphate [RHEA:14053]
  Location: Cytoplasm
  Evidence for the pathway: by sequence model
